pathway: Nucleosides and Nucleotides

ModelSEED model template for Gram-negative bacteria, version 7. Each reaction is followed by the functional roles that bring it into a model.

ATP + Formate + GAR => ADP + Phosphate + H+ + N-Formyl-GAR (rxn04783; conditional)
  requires: Phosphoribosylglycinamide formyltransferase 2 (EC 2.1.2.-) OR Formate-dependent phosphoribosylglycinamide formyltransferase
ATP + H2CO3 + AIR => ADP + Phosphate + H+ + 5'-Phosphoribosyl-4-carboxy-5-aminoimidazole (rxn05229; conditional)
S-Dihydroorotate + Ubiquinone-8 => Orotate + Ubiquinol-8 (rxn08335; conditional)
  requires: Dihydroorotate dehydrogenase (EC 1.3.3.1) OR dihydroorotate dehydrogenase (quinone) (EC 1.3.5.2) OR Dihydroorotate dehydrogenase, catalytic subunit (EC 1.3.3.1) OR Dihydroorotate dehydrogenase electron transfer subunit (EC 1.3.3.1)
S-Dihydroorotate + Menaquinone 8 => Orotate + Menaquinol 8 (rxn08336; conditional)
  requires: Dihydroorotate dehydrogenase (EC 1.3.3.1) OR dihydroorotate dehydrogenase (quinone) (EC 1.3.5.2) OR Dihydroorotate dehydrogenase, catalytic subunit (EC 1.3.3.1) OR Dihydroorotate dehydrogenase electron transfer subunit (EC 1.3.3.1)
H+ [extracellular] + Uracil [extracellular] <=> H+ [cytosol] + Uracil [cytosol] (rxn05197; conditional)
  requires: Cytosine/purine/uracil/thiamine/allantoin permease family protein OR Uracil permease OR Uracil-xanthine permease OR Pyrimidine permease RutG OR Uracil:proton symporter UraA OR Pyrimidine permease
H+ [extracellular] + XAN [extracellular] <=> H+ [cytosol] + XAN [cytosol] (rxn05202; conditional)
  requires: Xanthine permease OR Uracil-xanthine permease OR Xanthine:proton symporter XanP OR Xanthine:proton symporter XanQ OR Xanthine:proton symporter PbuX
H+ [extracellular] + Cytosine [extracellular] <=> H+ [cytosol] + Cytosine [cytosol] (rxn05527; conditional)
  requires: (Cytosine permease AND Purine-cytosine permease) OR Cytosine/purine/uracil/thiamine/allantoin permease family protein
H+ [extracellular] + Xanthosine [extracellular] <=> H+ [cytosol] + Xanthosine [cytosol] (rxn05680; conditional)
  requires: Xanthosine permease
H+ [extracellular] + Thiamin [extracellular] <=> H+ [cytosol] + Thiamin [cytosol] (rxn09657; conditional)
  requires: Cytosine/purine/uracil/thiamine/allantoin permease family protein